fgf5 (ZFIN:ZDB-GENE-050201-6)
Organism: Danio rerio
Type: Gene Ontology causal activity model

Annotated activities:
- fgf5 acts causally upstream of or within cranial ganglion development [mutant phenotype: PMID 23166517]